Network: PIGO deficiency in GPI-anchor biosynthesis
KEGG network element N00751, Homo sapiens
Type: Variant

## Definition
PI+UDP-GlcNAc -- (PIGA+PIGC+PIGH+PIGP+PIGQ+PIGY+DPM2) >> PIGL >> PIGW >> (PIGM+PIGX) >> PIGV >> PIGN >> PIGB >> PIGO*

## Steps
1. PI+UDP-GlcNAc (1-Phosphatidyl-D-myo-inositol+UDP-N-acetyl-D-glucosamine) is processed by (PIGA+PIGC+PIGH+PIGP+PIGQ+PIGY+DPM2), then PIGL, then PIGW, then (PIGM+PIGX), then PIGV, then PIGN, then PIGB.
2. The mutant PIGO* fails to act on the product of PIGB.

## Variants
* 84720v1  PIGO deficiency

## Metabolites
* 1-Phosphatidyl-D-myo-inositol (C01194)
* UDP-N-acetyl-D-glucosamine (G10610)

## Genes
* PIGA; phosphatidylinositol glycan anchor biosynthesis class A (GeneID 5277)
* PIGC; phosphatidylinositol glycan anchor biosynthesis class C (GeneID 5279)
* PIGH; phosphatidylinositol glycan anchor biosynthesis class H (GeneID 5283)
* PIGP; phosphatidylinositol glycan anchor biosynthesis class P (GeneID 51227)
* PIGQ; phosphatidylinositol glycan anchor biosynthesis class Q (GeneID 9091)
* PIGY; phosphatidylinositol glycan anchor biosynthesis class Y (GeneID 84992)
* DPM2; dolichyl-phosphate mannosyltransferase subunit 2, regulatory (GeneID 8818)
* PIGL; phosphatidylinositol glycan anchor biosynthesis class L (GeneID 9487)
* PIGW; phosphatidylinositol glycan anchor biosynthesis class W (GeneID 284098)
* PIGM; phosphatidylinositol glycan anchor biosynthesis class M (GeneID 93183)
* PIGX; phosphatidylinositol glycan anchor biosynthesis class X (GeneID 54965)
* PIGV; phosphatidylinositol glycan anchor biosynthesis class V (GeneID 55650)
* PIGN; phosphatidylinositol glycan anchor biosynthesis class N (GeneID 23556)
* PIGB; phosphatidylinositol glycan anchor biosynthesis class B (GeneID 9488)
* PIGO; phosphatidylinositol glycan anchor biosynthesis class O (GeneID 84720)

## Network maps
* GPI-anchor biosynthesis (nt06018)

## Pathways
* Glycosylphosphatidylinositol (GPI)-anchor biosynthesis (hsa00563)

## Diseases
* Inherited glycosylphosphatidylinositol deficiencies (H01489)
* Hyperphosphatasia with mental retardation syndrome (H01488)

## References
* Krawitz PM et al. Mutations in PIGO, a member of the GPI-anchor-synthesis pathway, cause hyperphosphatasia with mental retardation. Am J Hum Genet 91:146-51 (2012) doi:10.1016/j.ajhg.2012.05.004
